Candidate Homo sapiens genes, from OCR of the figure and alias matching: RPS15, RPS16, PURA, RPL8, HLA-A, MSN, RPL7A, RPL5, YWHAE, OTULIN, SQLE, TUBB6, PDE3B, GIT2, RNF149, MYH3, EMC6, FNDC4, TRA, TUBB8, SET, CSNK2A1, HLA-DMA, RPS4X, NAALADL2, CFD, HLA-DRB3, EIF3CL, RPL31, RPL36, RPS25, FLNA, RPL12, RPS9, DDX17, TUBB7P, MED20, RPS14, DDX19B, RPS28, BED, MED23, RPL35, C3

Caption: The protein-protein interaction networks of DEGs involved in the staphylococcus aureus infection signaling pathway. Green rectangle nodes represent DEGs. The solid line means the interaction correlation between proteins.
Paper: Aberrantly Expressed Genes and miRNAs in Slow Transit Constipation Based on RNA-Seq Analysis. Shipeng Zhao, et al. Biomed Res Int. 2018;2018:2617432. PMC6112260, F9
Pathway figure: Protein-protein interaction networks of DEGs involved in the staphylococcus aureus infection signaling pathway
